Organism: Homo sapiens

Regulation collected from pathway and interaction resources:
EPAS1 (Endothelial PAS domain-containing protein 1) regulates transcription of [this gene product] [PAZAR; PMID 20061373]

Intercellular roles and location: ecm, intracellular

Target: YPEL5
Identifier: P62699
Protein name: Protein yippee-like 5